CTP biosynthesis via salvage pathway in Staphylococcus aureus (strain MW2)

Class: Pyrimidine metabolism

Sub-pathway: CTP from cytidine
Step 1 of 3: Uridine kinase, gene udk (MW1561), UniProt P67412, EC 2.7.1.48
  uridine + ATP = UMP + ADP + H(+) [RHEA:16825]
  cytidine + ATP = CMP + ADP + H(+) [RHEA:24674]
  Location: Cytoplasm
  Evidence for the pathway: by sequence model
